Organism: Mus musculus

Receptors in cell-cell communication lists:
Cxcr4 (C-X-C chemokine receptor type 4): listed by Cain 2020
Tlr2 (Toll-like receptor 2): listed by Cain 2020
Tlr4 (Toll-like receptor 4): listed by Cain 2020
Tlr5 (Toll-like receptor 5): listed by Cain 2020
Tlr6 (Toll-like receptor 6): listed by Cain 2020

Ligand: Zg16
Protein name: Zymogen granule membrane protein 16